Drosophila immunity response pathways
Autophagy in Drosophila: From Historical Studies to Current Knowledge. Nitha C. Mulakkal, et al. Biomed Res Int. 2014;2014:273473. PMC4052151, Figure 3

Drosophila immunity response pathways. A robust innate immunity system confers Drosophila protection against a variety of pathogens. Autophagy has been suggested to play a role in restricting infections, but the exact pathway of this response has yet to be deciphered. In addition there have been observations of a number of antimicrobial peptides (e.g., Diptericin) being expressed in response to immunological challenge.

Possible Drosophila melanogaster genes, matched automatically to the figure's text: imd, Dredd, Toll-7, Listericin, Akt, Dif
